AT3G05180, GDSL esterase/lipase (Arabidopsis thaliana)

Lipid-related gene in the LIPID MAPS Proteome Database (LMP010295). Gene ID 819682. UniProt Q9MAA1.

Synonyms: T12H1.15; T12H1_15
Alternate names: GDSL esterase/lipase
EC Number: 3.1.1.-
Similarity: Belongs to the 'GDSL' lipolytic enzyme family. {ECO:0000305}.
Subcellular Location: Secreted {ECO:0000305}.
GO function: hydrolase activity, acting on ester bonds (IEA)
GO process: lipid catabolic process (IEA)
GO component: apoplast (IDA)
Domains: Lipase, GDSL